taxadiene biosynthesis (engineered)

Organisms with evidence: Escherichia coli, Pantoea agglomerans, Taxus brevifolia
Source: PlantCyc 17.0

Identifier: PWY-7392
Pathway class: Diterpenoid Biosynthesis
Sub-pathways: geranylgeranyl pyrophosphate biosynthesis; methylerythritol phosphate pathway I; trans, trans-farnesyl pyrophosphate biosynthesis
Linked pathways: pyruvate -> Glycolysis; D-glyceraldehyde 3-phosphate -> Glycolysis
Expected taxonomic range: Archaea; Eukaryota; Bacteria
References: PMID 11553461, 11707604, 8621577, 20929806

Summary:
General Background Taxol (paclitaxel) is a highly effective anticancer drug extensively used in the treament of various carcinomas, melanomas and sarcomas [PMID 11707604]. Taxol was first isolated from the bark of the Pacific yew tree (Taxus brevifolia). Limited supply prompted intensive research efforts to find alternate sources including isolation from renewable foliage tissues. Currently, biosynthesis in tissue culture systems from renewable plantation-grown Taxus species, along with semi synthesis of taxol and its analogs from advanced taxane diterpenoid metabolites, remain the main source for this potent chemotherapeutic agent [PMID 8621577]. However, total synthesis is not yet a commercially viable option, and as a result, the demand for taxol greatly exceeds the supply from both natural sources and semisynthesis. The biosynthetic pathway of taxol is complicated and is stil not fully understood (see taxol biosynthesis). Taxa-4,11-diene (taxadiene) is the first dedicated intermediate in taxol biosynthesis, and there have been several efforts to produce it recombinantly. About This Pathway This pathway details the production of taxa-4,11-diene in an Escherichia coli host, as described in [PMID 11553461]. Like all terpenes, taxa-4,11-diene is formed from dimethylallyl diphosphate and isopentenyl diphosphate, which are produced natively in Escherichia coli via the methylerythritol phosphate pathway I. One molecule of dimethylallyl diphosphate is combined with three molecules of isopentenyl diphosphate to form geranylgeranyl diphosphate. This process consists of three reactions, via the formation of the intermediates geranyl diphosphate and (2E,6E)-farnesyl diphosphate. The first two reactions can be catalyzed by the bifunctional Escherichia coli IspA enzyme. The third one is catalyzed in this pathway by a recombinant geranylgeranyl diphosphate synthase enzyme from the bacterium Pantoea agglomerans, encoded by the crtE gene. All-trans-geranylgeranyl diphosphate is cyclyzed to taxa-4,11-diene by EC 4.2.3.17, taxadiene synthase, cloned from the yew tree Taxus brevifolia. Early versions of this engineered pathway in both Escherichia coli and Saccharomyces cerevisiae resulted in titers of less than 10mg/liter [PMID 11553461, 18485776]. A later attempt to optimize the pathway in Escherichia coli increased the titer to approximately 1g/liter [PMID 20929806]. In that study, the next pathway enzyme, EC 1.14.99.37, taxadiene 5α-hydroxylase, has also been cloned.

Reactions in order:
1. geranylgeranyl pyrophosphate => pyrophosphate + taxa-4(5),11(12)-diene (EC 4.2.3.17; 4.2.3.17-RXN)
   enzyme: taxadiene synthase [Taxus brevifolia], encoded by TDC1; evidence: PMID 8621577. Note: A cDNA clone was isolated from the Pacific yew Taxus brevifolia leaves. The cDNA was recombinantly expressed in E.coli yielding functional protein the molecular weight of the protein was determined at 98.3 kDa. The protein was shown to catalyze the conversion of geranylgeranyl pyrophosphate into taxa-4(5), 11(12)-diene.
   enzyme: taxadiene synthase [Taxus chinensis], encoded by TDC1; evidence: PMID 8621577. Note: A cDNA clone was isolated from Taxus wallichiana chinensis.The protein was heterologously overexpressed in E.coli and shown to function as a taxadiene synthase. It catalyzes the cyclization of the isoprenoid intermediate geranylgeranyl diphosphate to taxa-4,11-diene. The taxadiene synthase of Taxus wallichiana chinensis showed an overall identity with the Taxus brevifolia taxadiene synthase of 97% also containing an presumptive plastidal transit peptide.
[geranylgeranyl pyrophosphate biosynthesis]
2. (2E,6E)-farnesyl pyrophosphate + 3-methylbut-3-en-1-yl pyrophosphate => geranylgeranyl pyrophosphate + pyrophosphate (EC 2.5.1.29; FARNESYLTRANSTRANSFERASE-RXN)
   enzyme: geranylgeranyl pyrophosphate synthase [Capsicum annuum], encoded by GGPS1-C; located in plastid; evidence: PMID 1303794, 7888631. Note: The enzyme was isolated by affinity chromatography and purified to homogeneity from Capsicum chromoplasts. It is a homodimeric enzyme. In chromoplasts, this protein behaves as an integral component of the phytoene synthase complex involved in superpathway of carotenoid biosynthesis in plants. The enzyme is devoid of isopentenyl pyrophosphate isomerase activity.
   enzyme: farnesyltranstransferase [Arabidopsis thaliana], encoded by AT3G29430, AT3G32040
   enzyme: geranylgeranyl pyrophosphate synthase [Arabidopsis thaliana], encoded by GGPS4 (AT2G18640); evidence: PMID 10759500. Note: The Arabidopsis thaliana gene GGPS4 when expressed in recombinant E.coli was shown to encode for a protein catalyzing the condensation of farnesyl pyrophosphate (FPP) and isopentenyl pyrophosphate (IPP) to produce geranylgeranyl diphosphate (GGPP). In planta, this geranylgeranyl pyrophosphate synthase was shown to be localized in the endoplasmic reticulum of epidermal cells and leaf guard cells, most likely in its membrane.
   enzyme: geranylgeranyl pyrophosphate synthase [Arabidopsis thaliana], encoded by GGPS1 (AT4G36810); evidence: PMID 10759500, 8016276. Note: The Arabidopsis thaliana gene GGPS1 when expressed in recombinant E.coli was shown to encode for a protein catalyzing the condensation of farnesyl pyrophosphate (FPP) and isopentenyl pyrophosphate (IPP) to produce geranylgeranyl diphosphate (GGPP). In planta, the protein was shown to be localized in the chloroplasts of epidermal cells and leaf guard cells, and in the etioplasts of roots.
   enzyme: geranylgeranyl pyrophosphate synthase [Croton sublyratus], encoded by GGPP; evidence: PMID 10923851, 11217109. Note: A cDNA clone was isolated from leaf tissues of Croton sublyratus and recombinantly expressed in E.coli. The expressed protein contained the highly conserved aspartate-rich motif (DDXX(XX)D). The N-terminal residues have the chloroplast targeting peptide sequence. The cDNA encoded an enzyme that catalyzed the condensation of (2E,6E)-farnesyl diphosphate and isopentenyl diphosphate to produce geranylgeranyl diphosphate (GGPP).
   enzyme: geranylgeranyl diphosphate synthase [Arabidopsis thaliana], encoded by SPS1 (AT1G78510); located in endoplasmic reticulum; evidence: PMID 12437513, 15653808, 15784989. Note: The Arabidopsis thaliana SPS1 gene was shown to encode a protein with polyprenyl diphosphate synthase activity [PMID 12437513, 15653808]. This was assessed both by phenotypical complementation of the Schizosaccharomyces pombe mutant strain Δdps1 and Δdls1 (note that the recombinant protein was a 45-aminoacid mitochondrial targeting signal from Ppt1, which is known to be located in the mitochondria) and the purification and assay of a recombinant form of the protein. In the latter experiment, it was shown that the enzyme can use FPP or GGPP as substrate and catalyzes the formation of a variety of polyprenyl diphosphate products ranging from C25 (geranylgeranyl pyrophosphate) to C45 (all-trans-nonaprenyl diphosphate) (SPP) but the majority is released as SPP especially when GGPP is used as the substrate. Further enzyme characterization demonstrated that GGPP is preferred as a substrate over FPP. Arabidopsis thaliana possesses two isozymes that catalyze the same reaction. SPS2 supplies the precursor of the plastoquinone side-chain, while SPS1 contributes to the biosynthesis of the ubiquinone side-chain.
   enzyme: geranylgeranyl pyrophosphate synthase [Arabidopsis thaliana], encoded by GGPS6 (AT1G49530); evidence: PMID 9349257, 10759500. Note: The Arabidopsis thaliana gene GGPS6 when expressed in recombinant E.coli was shown to encode for a protein catalyzing the condensation of farnesyl pyrophosphate (FPP) and isopentenyl pyrophosphate (IPP) to produce geranylgeranyl diphosphate (GGPP). In the same study, Arabidopsis GGPS6 was expressed in a strain of E.coli containing all the metabolic E. uredovora genes required for the biosynthesis of carotenoids from GGPP. This systems uses a visible screen (yellow color) to determine the expression of a protein with geranylgeranyl pyrophosphate synthase activity such as AtGGPS6. In planta, the protein was shown to be localized in the mitochondria of hypocotyl epidermal cells.
   enzyme: geranylgeranyl pyrophosphate synthase [Hevea brasiliensis], encoded by hbgg; evidence: PMID 12531482. Note: A cDNA of Hevea brasiliensis (hggp) was shown to encode for a protein with geranylgeranyl diphosphate synthase activity (GGPP synthase). The protein, expressed in E.coli and purified, has a broad pH profile with a wide optimum range around 8-9. The enzyme is inactive when assayed in metal-free buffer, and the activity is recovered upon addition of Mg2+ or Mn2+ to the reaction mixture (optima: 5 mM and 0.1 mM, respectively). The enzyme is predicted to be targeted to the chloroplast although this assertion has not been experimentally verified.
   enzyme: geranylgeranyl diphosphate synthase [Arabidopsis thaliana], encoded by SPS2 (AT1G17050); located in chloroplast; evidence: PMID 15653808, 12437513, 15784989. Note: The Arabidopsis thaliana SPS2 gene was shown to encode a protein with polyprenyl diphosphate synthase activity. This was assessed by phenotypical complementation of the Schizosaccharomyces pombe mutant strains Δdps1 and Δdls1 (note that the recombinant protein was a 45-aminoacid mitochondrial targeting signal from Ppt1, which is known to be located in the mitochondria) and the purification and assay of a recombinant form of the protein. Arabidopsis thaliana possesses two isozymes that catalyze the same reaction. SPS2 supplies the precursor of the plastoquinone side-chain, while SPS1 contributes to the biosynthesis of the ubiquinone side-chain. Characterization of the enzyme in vitro shows that SPS2 can use FPP or GGPP as substrates and catalyzes the formation of a variety of polyprenyl diphosphate products ranging from C25 (geranylgeranyl pyrophosphate) to C45 (all-trans-nonaprenyl diphosphate) (SPP) but the majority is released as SPP, especially when GGPP is used as the substrate. GGPP is the preferred substrate over FPP for SPS2 and SPS1
   enzyme: geranylgeranyl pyrophosphate synthase [Arabidopsis thaliana], encoded by GGPS3 (AT3G14550); evidence: PMID 10759500. Note: The Arabidopsis thaliana gene GGPS3 when expressed in recombinant E.coli was shown to encode for a protein catalyzing the condensation of farnesyl pyrophosphate (FPP) and isopentenyl pyrophosphate (IPP) to produce geranylgeranyl diphosphate (GGPP). In planta, this geranylgeranyl pyrophosphate synthase was shown to be translocated into pea chloroplasts; a result that was confirmed by the detection of the GFP-fused protein in the chloroplasts of epidermal cells and leaf guard cells, and in the etioplasts of roots.
   enzyme: geranylgeranyl pyrophosphate synthase [Arabidopsis thaliana], encoded by GGPS2 (AT2G23800); evidence: PMID 10759500, 9150607. Note: The Arabidopsis thaliana gene GGPS2 when expressed in recombinant E.coli was shown to encode for a protein catalyzing the condensation of farnesyl pyrophosphate (FPP) and isopentenyl pyrophosphate (IPP) to produce geranylgeranyl diphosphate (GGPP). In the same study, Arabidopsis GGPS2 was expressed in a strain of E.coli containing all the metabolic E. uredovora genes required for the biosynthesis of carotenoids from GGPP. This systems uses a visible screen (yellow color) to determine the expression of a protein with geranylgeranyl pyrophosphate synthase activity such as AtGGPS2. In planta, the protein was shown to be localized in the endoplasmic reticulum of epidermal cells and leaf guard cells, most likely in its membrane.
[methylerythritol phosphate pathway I]
3. H+ + pyruvate + D-glyceraldehyde 3-phosphate => 1-deoxy-D-xylulose 5-phosphate + CO2 (EC 2.2.1.7; DXS-RXN)
   enzyme: 1-deoxy-D-xylulose 5-phosphate synthase [Arabidopsis thaliana], encoded by CLA1 (AT4G15560); evidence: PMID 10982425. Note: The Arabidopsis thaliana CLA1 gene was heterologously expressed in E. coli as a fusion protein (GST-CLA1). The fusion protein was tested for its ability to catalyze the formation of 1-deoxy-D-xylulose 5-phosphate (DXP) in the presence of pyruvate and glyceraldehyde-3-phosphate and thereby confirmed the DXP synthase activity of the protein. Additionally, the mutant plants cla1-1 display an albino phenotype (no chlorophyll production) which can be partially rescued by the supplementation of synthetic, non-phosphorylated DX (1-deoxy-D-xylulose) in the growth medium.
4. 1-deoxy-D-xylulose 5-phosphate + NADPH + H+ <=> 2-C-methyl-D-erythritol 4-phosphate + NADP+ (EC 1.1.1.267; DXPREDISOM-RXN)
   enzyme: 1-deoxy-D-xylulose 5-phosphate reductoisomerase [Arabidopsis thaliana], encoded by DXR (AT5G62790); located in chloroplast; evidence: PMID 12177470. Note: The Arabidopsis thaliana DXR gene was heterologously expressed in an E. coli lethal mutant defective in the dxr gene and shown to rescue the mutant phenotype. Rescue was achieved with two truncated version of the Arabidopsis DXR gene: a long version missing some of the N-terminal region (residues 55-477) and a shorter version missing the entire N-terminal region (residue 81-477). Importantly however, the longer version led to a more vigorous growth of the rescued cells, demonstrating that the N-terminal proline-rich region (residues 57-80) contains elements that are important for activity or stability of the protein when expressed in E. coli.
5. H+ + 2-C-methyl-D-erythritol 4-phosphate + CTP => 4-(cytidine 5'-diphospho)-2-C-methyl-D-erythritol + pyrophosphate (EC 2.7.7.60; 2.7.7.60-RXN)
   enzyme: 4-diphosphocytidyl-2C-methyl-D-erythritol synthase [Arabidopsis thaliana], encoded by MCT (AT2G02500); evidence: PMID 10841550. Note: The Arabidopsis thaliana MCT gene was heterologously expressed in E. coli. The recombinant protein was purified to homogeneity and shown to catalyze the transfer of a cytidyl phosphate group to 2C-methyl-D-erythritol 4-phosphate, a function also known as 4-diphosphocytidyl-2C-methyl-D-erythritol synthase activity. The enzyme was shown to be able to use several nucleotide triphosphates as substrates although CTP was by far the best substrate. Additionally, the recombinant enzyme demonstrated an absolute requirement for divalent cations (Mg2+ resulted in the highest activity).
6. 4-(cytidine 5'-diphospho)-2-C-methyl-D-erythritol + ATP => H+ + 2-phospho-4-(cytidine 5'-diphospho)-2-C-methyl-D-erythritol + ADP (EC 2.7.1.148; 2.7.1.148-RXN)
   enzyme: 4-diphosphocytidyl-2-C-methyl-D-erythritol kinase [Solanum lycopersicum], encoded by YchB; activated by Mg2+; evidence: PMID 10880567. Note: The Solanum lycopersicum (tomato) ortholog of the Escherichia coli ispE gene encodes a protein which phosphorylates the position 2 hydroxy group of 4-diphosphocytidyl-2C-methyl-D-erythritol. This was shown by heterologously expressing the tomato gene in Escherichia coli and purifying to homogeneity the recombinant gene product. The resulting protein was assayed and shown to have 4-diphosphocytidyl-2C-methyl-D-erythritol kinase activity. Divalent cations, preferably Mg2+, are required for activity. This enzyme was unable to catalyze the phosphorylation of isopentenyl monophosphate.
7. 2-phospho-4-(cytidine 5'-diphospho)-2-C-methyl-D-erythritol => 2-C-methyl-D-erythritol-2,4-cyclopyrophosphate + CMP (EC 4.6.1.12; RXN0-302)
   enzyme: 2C-methyl-D-erythritol 2,4-cyclodiphosphate synthase [Arabidopsis thaliana], encoded by IspF (AT1G63970); evidence: PMID 16231155. Note: The Arabidopsis thaliana IspF gene was heterologously expressed in an E. coli lethal mutant defective in the ispF gene and shown to rescue the mutant phenotype. Seedlings defective in the Arabidopsis gene display an albino phenotype containing less than 1% and about 2% of the wildtype chlorophylls and carotenoids content, respectively.
8. 2-C-methyl-D-erythritol-2,4-cyclopyrophosphate + a reduced flavodoxin => (E)-4-hydroxy-3-methylbut-2-en-1-yl pyrophosphate + an oxidized flavodoxin + H2O + H+ (EC 1.17.7.3; RXN-15878)
   no enzyme is linked to this step in the database
9. (E)-4-hydroxy-3-methylbut-2-en-1-yl pyrophosphate + a reduced flavodoxin => 3-methylbut-3-en-1-yl pyrophosphate + an oxidized flavodoxin + H2O (EC 1.17.7.4; RXN-24044)
   no enzyme is linked to this step in the database
10. 3-methylbut-3-en-1-yl pyrophosphate <=> prenyl pyrophosphate (EC 5.3.3.2; IPPISOM-RXN)
   enzyme: isopentenyl diphosphate isomerase [Arabidopsis thaliana], encoded by IPP2 (AT3G02780); evidence: PMID 9484444, 18303110. Note: The Arabidopsis thaliana IPP2 gene was heterologously expressed in E. coli. Clarified crude extracts containing IPP2 were shown to possess isopentenyl diphosphate (IPP) isomerase activity, well above background levels. This enzyme allows for the interconversion of IPP with dimethylallyldiphosphate (DMAPP). There is genetic evidence that this protein functions in the mevalonate pathway I (eukaryotes and bacteria) but not the MEP biosynthetic pathway.
   enzyme: isopentenyl-diphosphate delta-isomerase [Arabidopsis thaliana], encoded by IPP2 (AT3G02780); evidence: PMID 9484444, 18303110. Note: The Arabidopsis thaliana IPP2 gene was heterologously expressed in E. coli. Clarified crude extracts containing IPP2 were shown to possess isopentenyl diphosphate (IPP) isomerase activity, well above background levels. This enzyme allows for the interconversion of IPP with dimethylallyldiphosphate (DMAPP). There is genetic evidence that this protein functions in the mevalonate pathway I (eukaryotes and bacteria) but not the MEP biosynthetic pathway.
   enzyme: isopentenyl pyrophosphate isomerase [Capsicum annuum], gene not recorded. Note: The enzyme was isolated by affinity chromatography and purified to homogeneity from Capsicum chromoplasts. In chromoplasts, this protein behaves as an intergral component of the phytoene synthase complex involved in superpathway of carotenoid biosynthesis in plants. The enzyme is devoid of prenyltransferase activity.
   enzyme: isopentenyl diphosphate isomerase [Arabidopsis thaliana], encoded by IPP1 (AT5G16440); evidence: PMID 9484444, 18303110. Note: The Arabidopsis thaliana IPP1 gene was heterologously expressed in E. coli. Clarified crude extracts containing IPP1 were shown to possess isopentenyl diphosphate (IPP) isomerase activity, well above background levels. This enzyme allows for the interconversion of IPP with dimethylallyldiphosphate (DMAPP). There is genetic evidence that this protein functions in the mevalonate pathway I (eukaryotes and bacteria) but not the MEP biosynthetic pathway.
   enzyme: isopentenyl-diphosphate delta-isomerase [Arabidopsis thaliana], encoded by IPP1 (AT5G16440); evidence: PMID 9484444, 18303110. Note: The Arabidopsis thaliana IPP1 gene was heterologously expressed in E. coli. Clarified crude extracts containing IPP1 were shown to possess isopentenyl diphosphate (IPP) isomerase activity, well above background levels. This enzyme allows for the interconversion of IPP with dimethylallyldiphosphate (DMAPP). There is genetic evidence that this protein functions in the mevalonate pathway I (eukaryotes and bacteria) but not the MEP biosynthetic pathway.
11. (E)-4-hydroxy-3-methylbut-2-en-1-yl pyrophosphate + a reduced flavodoxin => prenyl pyrophosphate + an oxidized flavodoxin + H2O (EC 1.17.7.4; RXN-24043)
   no enzyme is linked to this step in the database
   follows step 8
[trans, trans-farnesyl pyrophosphate biosynthesis]
12. prenyl pyrophosphate + 3-methylbut-3-en-1-yl pyrophosphate => geranyl pyrophosphate + pyrophosphate (EC 2.5.1.1; GPPSYN-RXN)
   enzyme: dimethylallyltranstransferase [Arabidopsis thaliana], encoded by FPS1 (AT5G47770); evidence: PMID 8631820, 7858223. Note: The Arabidopsis thaliana gene FPS1 was shown to complement the mutant phenotype of the Saccharomyces cerevisiae mutant strain CC25 which bears a leaky mutation (erg20) preventing the condensation of GPP with IPP to form FPP, resulting in a lethal phenotype. The complementation experiment therefore demonstrates the ability of FPS to catalyze the conversion of GPP into FPP. Moreover, the Arabidopsis gene was also able to complement another S. cerevisiae mutant strain (DD163) where the FPP synthase gene was fully disrupted, showing that the FPS1 catalyzes both IPP condensation steps.
   enzyme: geranylpyrophosphate synthase [Arabidopsis thaliana], encoded by GPPS (AT2G34630); evidence: PMID 11069698. Note: The Arabidopsis thaliana protein encoded by the GPPS gene was expressed in E. coli. Extracts of the bacteria recombinantly expressing the heterologous protein were shown to catalyze the condensation of DMAPP and IPP into GPP. The protein fused to the reporter GFP was shown to localize in the chloroplasts of Arabidopsis leaves. The enzyme was not able to accept any other allylic diphosphate substrates (GPP, FPP, GGPP) for prenyl condensation.
   enzyme: geranyl pyrophosphate synthase [Capsicum annuum], encoded by GGPS1-C; located in plastid; evidence: PMID 1303794, 7888631. Note: The enzyme was isolated by affinity chromatography and purified to homogeneity from Capsicum chromoplasts. It is a homodimeric enzyme. In chromoplasts, this protein behaves as an integral component of the phytoene synthase complex involved in superpathway of carotenoid biosynthesis in plants. The enzyme is devoid of isopentenyl pyrophosphate isomerase activity.
   enzyme: Z,Z-farnesyl pyrophosphate synthase [Solanum habrochaites], encoded by zFPS; evidence: PMID 19155349. Note: A cDNA clone was isolated from the glandular trichomes of Wild tomato Solanum habrochaites. The cDNA encodes a protein that can catalyze the conversion of 3-methylbut-3-en-1-yl pyrophosphate and prenyl pyrophosphate into (2Z,6Z)-farnesyl pyrophosphate. This gene bears homology to kaurene synthases and co-segrgates with SBS (santalene and bergamotene synthase). It is specifically expressed in the trichomes.
   enzyme: geranyl diphosphate synthase [Clarkia breweri], encoded by G-15940; evidence: PMID 11848932, 15031409. Note: GPP synthase (GPPS) catalyzes the synthesis of the C10 monoterpene geranyl diphosphate (GPP) from the C5 compounds isopentenyl diphosphate and dimethylallyl diphosphate. Clarkia breweri has a floral scent rich in monoterpenes and possesses a heterodimeric GPPS similar to the one reported from Mentha x piperita (peppermint). A cDNA encoding the small subunit of the enzyme was isolated from Clarkia breweri and shown to have 45% amino acid sequence identity to the Mentha x piperita GPPS small subunit. The Clarkia breweri small subunit was coexpressed with the large subunit from Mentha x piperita and had geranyl diphosphate synthase activity.
   enzyme: geranyl pyrophosphate synthase [Hevea brasiliensis], encoded by hbgg; evidence: PMID 12531482. Note: A cDNA of Hevea brasiliensis (hggp) was shown to encode for a protein with geranylgeranyl diphosphate synthase activity (GGPP synthase). The protein, expressed in E.coli and purified, has a broad pH profile with a wide optimum range around 8-9. The enzyme is inactive when assayed in metal-free buffer, and the activity is recovered upon addition of Mg2+ or Mn2+ to the reaction mixture (optima: 5 mM and 0.1 mM, respectively). The enzyme is predicted to be targeted to the chloroplast although this assertion has not been experimentally verified.
   enzyme: geranyl pyrophosphate synthase [Mentha x piperita], gene not recorded; inhibited by alendronate, pamidronate, zoledronate (competitive), herbicide 14A, minodronate (competitive), risedronate; evidence: PMID 11733504, 10557273, 14725857. Note: A protein complex with geranylpyrophosphate synthase (GPPS) activity isolated from peppermint (Mentha x piperita) is composed of two subunits: a large subunit resembling geranylgeranyl pyrophosphate synthases, and a small subunit that does not resemble any known prenyltransferases. Neither subunit is active in prenyltransfer catalysis when expressed alone ). The complex was inactive with GPP or farnesyl pyrophosphate (FPP) as cosubstrates and was therefore devoid of FPP and GGPP synthase activity. Although the complex was initially characterized as a heterodimer, a recent study has shown that most (~ 70%) of the catalytic activity coelutes with a heterotetramer (dimer of the heterodimeric form) whilst the heterodimer accounts for the remaining activity (~ 30%). A number of hybrid complexes were generated using the small subunit of GPPS with geranylgeranyldiphosphate synthases from Taxus Canadensis and Abies grandis (which normally forms homodimers). In both cases, the presence of the GPPS small subunit conferred the ability to the hybrid complexes to catalyze mostly the production of GPP from DMAPP and IPP, suggesting that the small subunit serves to bind to and constrict the GGPPS active site cavity, thereby restricting the ability to conduct elongation beyond the C10 stage.
   enzyme: dimethylallyltranstransferase [Artemisia annua], encoded by FPS1. Note: Catalyzes the sequential condensation of isopentenyl pyrophosphate with dimethylallyl pyrophosphate to form geranylpyrophosphate which leads to the final product farnesyl pyrophosphate.
   enzyme: dimethylallyltranstransferase [Arabidopsis thaliana], encoded by FPS2 (AT4G17190); evidence: PMID 8631820
13. geranyl pyrophosphate + 3-methylbut-3-en-1-yl pyrophosphate => (2E,6E)-farnesyl pyrophosphate + pyrophosphate (EC 2.5.1.10; FPPSYN-RXN)
   enzyme: geranyltranstransferase [Arabidopsis thaliana], encoded by FPS1 (AT5G47770); evidence: PMID 8631820, 7858223. Note: The Arabidopsis thaliana gene FPS1 was shown to complement the mutant phenotype of the Saccharomyces cerevisiae mutant strain CC25 which bears a leaky mutation (erg20) preventing the condensation of GPP with IPP to form FPP, resulting in a lethal phenotype. The complementation experiment therefore demonstrates the ability of FPS to catalyze the conversion of GPP into FPP. Moreover, the Arabidopsis gene was also able to complement another S. cerevisiae mutant strain (DD163) where the FPP synthase gene was fully disrupted, showing that the FPS1 catalyzes both IPP condensation steps.
   enzyme: farnesyl pyrophosphate synthase [Capsicum annuum], encoded by GGPS1-C; located in plastid; evidence: PMID 1303794, 7888631. Note: The enzyme was isolated by affinity chromatography and purified to homogeneity from Capsicum chromoplasts. It is a homodimeric enzyme. In chromoplasts, this protein behaves as an integral component of the phytoene synthase complex involved in superpathway of carotenoid biosynthesis in plants. The enzyme is devoid of isopentenyl pyrophosphate isomerase activity.
   enzyme: farnesyl diphosphate synthase [Solanum lycopersicum], encoded by LeFPS1 (SGN-U313326); evidence: PMID 10938353. Note: A cDNA was isolated from young tomato (Solanum lycopersicum) fruits. The cDNA was cloned and expressed in Escherichia coli where it was tested for farnesyl pyrophosphate synthetase activity in the prescence of geranyl diphosphate and isopentenyl diphosphate. The enzyme catalyzed the formation of farnesol. The molecular weight was determined at 39 kDa. This enzyme is involved in sterol and sesuiterperpene synthesis.
   enzyme: farnesyl diphosphate synthase [Ginkgo biloba], encoded by FPS; evidence: PMID 15528989. Note: The Ginkgo biloba gene FPS was shown to complement the mutant phenotype of the Saccharomyces cerevisiae mutant strain CC25 which bears a leaky mutation (erg20) preventing the condensation of GPP with IPP to form FPP, resulting in a lethal phenotype. The complementation experiment therefore demonstrates the ability of FPS to catalyze the conversion of GPP into FPP. Although it is postulated that the enzyme also catalyzes EC reaction 2.5.1.1, this has not been experimentally proven. The protein was postulated to be cytosolic.
   enzyme: farnesyl pyrophosphate synthase [Hevea brasiliensis], encoded by hbgg; evidence: PMID 12531482. Note: A cDNA of Hevea brasiliensis (hggp) was shown to encode for a protein with geranylgeranyl diphosphate synthase activity (GGPP synthase). The protein, expressed in E.coli and purified, has a broad pH profile with a wide optimum range around 8-9. The enzyme is inactive when assayed in metal-free buffer, and the activity is recovered upon addition of Mg2+ or Mn2+ to the reaction mixture (optima: 5 mM and 0.1 mM, respectively). The enzyme is predicted to be targeted to the chloroplast although this assertion has not been experimentally verified.
   enzyme: geranyltranstransferase [Arabidopsis thaliana], encoded by FPS2 (AT4G17190); evidence: PMID 8631820

Genes (27): TDC1, GGPS1-C, AT3G29430, GGPS4, GGPS1, GGPP, SPS1, GGPS6, hbgg, AT3G32040, SPS2, GGPS3, GGPS2, CLA1, DXR, MCT, YchB, IspF, IPP2, IPP1, FPS1, GPPS, zFPS, G-15940, FPS2, LeFPS1, FPS
